RHEA:33655: (9Z)-octadecenoate(out) = (9Z)-octadecenoate(in)

Left side:
- (9Z)-octadecenoate [oleate] (outside): CHEBI:30823; formula C18H33O2, charge -1; SMILES CCCCCCCC/C=C\CCCCCCCC(=O)[O-]
Right side:
- (9Z)-octadecenoate [oleate] (inside): CHEBI:30823; formula C18H33O2, charge -1; SMILES CCCCCCCC/C=C\CCCCCCCC(=O)[O-]
Reaction SMILES (left to right): CCCCCCCC/C=C\CCCCCCCC(=O)[O-]>>CCCCCCCC/C=C\CCCCCCCC(=O)[O-]
Status: approved, transport across a membrane, chemically balanced.
Gene Ontology function: GO:0005324 long-chain fatty acid transmembrane transporter activity
Specific form of: a long-chain fatty acid(out) = a long-chain fatty acid(in) (RHEA:39283)

Enzymes curated in Swiss-Prot (23 proteins, 8 organisms):
- Homo sapiens (Human): SLC27A2, Long-chain fatty acid transport protein 2 (O14975; experimental; PMID:22022213); CD36, Platelet glycoprotein 4 (P16671; experimental; PMID:21395585, PMID:32958780); FABP5, Fatty acid-binding protein 5 (Q01469; experimental; PMID:21395585); SLC27A4, Long-chain fatty acid transport protein 4 (Q6P1M0; experimental; PMID:10518211, PMID:12556534, PMID:22022213); SLC27A1, Long-chain fatty acid transport protein 1 (Q6PCB7; experimental; PMID:12556534, PMID:21395585); SLC27A6, Long-chain fatty acid transport protein 6 (Q9Y2P4; experimental; PMID:12556534)
- Mus musculus (Mouse): Slc27a6, Long-chain fatty acid transport protein 6 (E9Q9W4; by similarity); Slc27a2, Long-chain fatty acid transport protein 2 (O35488; by similarity); Fabp5, Fatty acid-binding protein 5 (Q05816; by similarity); Cd36, Platelet glycoprotein 4 (Q08857; curator inference; PMID:32958780); Slc27a1, Long-chain fatty acid transport protein 1 (Q60714; experimental; PMID:7954810); Slc27a4, Long-chain fatty acid transport protein 4 (Q91VE0; by similarity)
- Bos taurus (Bovine): CD36, Platelet glycoprotein 4 (P26201; physiological direction left-to-right; by similarity); FABP5, Fatty acid-binding protein 5 (P55052; by similarity); SLC27A1, Long-chain fatty acid transport protein 1 (Q3ZKN0; by similarity)
- Macaca fascicularis (Crab-eating macaque) (Cynomolgus monkey): SLC27A4, Long-chain fatty acid transport protein 4 (Q4R3Y4; by similarity)
- Mesocricetus auratus (Golden hamster): CD36, Platelet glycoprotein 4 (P70110; by similarity)
- Pongo abelii (Sumatran orangutan) (Pongo pygmaeus abelii): SLC27A4, Long-chain fatty acid transport protein 4 (Q5RDY4; by similarity)
- Pygoscelis papua (Gentoo penguin): FABP5, Fatty acid-binding protein 5 (A0A0K0MJ13; by similarity)
- Rattus norvegicus (Rat): Fabp5, Fatty acid-binding protein 5 (P55053; by similarity); Slc27a2, Long-chain fatty acid transport protein 2 (P97524; by similarity); Slc27a1, Long-chain fatty acid transport protein 1 (P97849; by similarity); Cd36, Platelet glycoprotein 4 (Q07969; by similarity)

Literature: PMID:10518211, PMID:12556534, PMID:11477098, PMID:19493158, PMID:32958780
